Hypothetical scheme shows the inhibitory signaling of andrographolide in platelet activation
Experimental and Clinical Pharmacology of Andrographis paniculata and Its Major Bioactive Phytoconstituent Andrographolide. Thanasekaran Jayakumar, et al. Evid Based Complement Alternat Med. 2013;2013:846740. PMC3619690, F3

Hypothetical scheme shows the inhibitory signaling of andrographolide in platelet activation. Andrographolide can activate the endothelial nitric oxide synthase- (eNOS-) NO-cyclic GMP pathway, followed by the inhibition of both the PLCγ2-DAG-PKC and PI3 kinase/Akt cascades, and ultimately inhibits platelet aggregation [].
